BCCIP (BRCA2 and CDKN1A interacting protein)
Signalling relations curated in SPIKE. Organism: Homo sapiens.

- Interacts with: H2BC15 (IP) [PMID 16189514]; H2BC21 (Y2H) [PMID 16189514]; TENT5A (IP) [PMID 15231748, 16713569]; BRCA2 (IP) [PMID 11313963]; CAPZB (IP) [PMID 16169070]; EIF6 (IP) [PMID 17353931]; CTBP2 (IP) [PMID 16713569]; RPL23 (IP) [PMID 16189514]; ITSN2 (IP) [PMID 16169070]; PTN (IP) [PMID 16169070, 16713569]; PRKAB1 (Y2H) [PMID 17145710, 17353931]